Pathway figure: Graphical depiction of the mechanism of classical pyroptosis pathway and non-classical pyroptosis pathway
Paper: Pyroptosis in renal inflammation and fibrosis: current knowledge and clinical significance. Ya Liu, et al. Cell Death Dis. 2023 Jul;14(7):472. PMC10374588, F4
Automatic matches of the figure's words to Homo sapiens gene names (unchecked): MYD88, TLR4, IL1B, GSDMD

Caption: The classical pyroptosis pathway was activated upon recognition of exogenous and endogenous PAMPs or DAMPs. Two steps mediate the NLRP3 inflammasome activation. In the first step, PAMPs or DAMPs bind to TLRs and activate the MyD88/NF-κB signaling pathway, which results in the production of pro-IL-1β/18. The second step is centered on caspase-1 activation and inflammasome assembly. This step transcriptionally promotes the expression of the NLRP3 gene by activating NF-κB and promotes diverse post-transcriptional alterations of the NLRP3 protein. The NLRP3 oligomerization and ASC recruitment cleavage of the pro-caspase-1 resulted in caspase-1 autocatalytic activation. Importantly, activated caspase-1 cleaves GSDMD to produce GSDMD-NT, which forms plasma membrane pores to induce IL-1β/18 secretions. In more detail, three specific mechanisms are involved in NLRP3 inflammasome assembly. Firstly, extracellular ATP binds to the P2X7 receptor and forms a pore in the cell membrane, resulting in K+ efflux and NLRP3 activation. Secondly, particulate or crystalline agonists lead to lysosomal rupture, resulting in the leakage of lysosomal cathepsins B and L that aid in NLRP3 inflammasome assembly. Under the third model, mtDNA and TXNIP stimulate the generation of ROS, which in turn activates the NLRP3 inflammasome. In the non-classical pyroptosis pathway, LPS generated by Gram-negative bacteria activates caspase-4/5 (mouse) or caspase-11 (human) and stimulates the oligomerization and activation of the inflammatory caspases. These active caspases can cleave GSDMD to GSDMD-NT and generate membrane holes, resulting in cascaded responses similar to the classical pyroptosis pathway.
